MNXR206686: reaction in the MetaNetX namespace

Reaction: 6,7-dihydro-5-oxo-12-epi-LTB4 (MNXM1107223) + ATP (MNXM3) + CoA (MNXM727276) = diphosphate (MNXM11) + 5-oxo-12(S)-hydroxy-eicosa-8E,10E,14Z-trienoyl-CoA (MNXM1560392) + H(+) (MNXM1) + AMP (MNXM728294)
Mass and charge balanced.
Compounds:
- 6,7-dihydro-5-oxo-12-epi-LTB4 (MNXM1107223; chebi:175293), C20H32O4, charge 0, SMILES CCCCC/C=C\C[C@@H](O)/C=C/C=C/CCC(=O)CCCC(=O)O
- ATP (MNXM3; chebi:30616), C10H12N5O13P3, charge -4, SMILES NC1=NC=NC2=C1N=CN2[C@@H]1O[C@H](COP(=O)([O-])OP(=O)([O-])OP(=O)([O-])[O-])[C@@H](O)[C@H]1O
- CoA (MNXM727276; chebi:57287), C21H32N7O16P3S, charge -4, SMILES CC(C)(COP(=O)([O-])OP(=O)([O-])OC[C@H]1O[C@@H](N2C=NC3=C2N=CN=C3N)[C@H](O)[C@@H]1OP(=O)([O-])[O-])[C@@H](O)C(=O)NCCC(=O)NCCS
- diphosphate (MNXM11; chebi:33019), HO7P2, charge -3, SMILES [H]OP(=O)([O-])OP(=O)([O-])[O-]
- 5-oxo-12(S)-hydroxy-eicosa-8E,10E,14Z-trienoyl-CoA (MNXM1560392; vmhM:CE5342), C41H62N7O19P3S, charge -4, SMILES CCCCC/C=C/C[C@@H](O)/C=C/C=C/CCC(=O)CCCC(=O)SCCN=C([O-])CCN=C([O-])[C@@H](O)C(C)(C)COP(=O)(O)OP(=O)(O)OC[C@@H]1O[C@H](N2C=NC3=C(N)N=CN=C32)[C@@H](O)[C@H]1OP(=O)([O-])[O-]
- H(+) (MNXM1; mnx:PROTON), H, charge 1, SMILES [H+]
- AMP (MNXM728294; chebi:456215), C10H12N5O7P, charge -2, SMILES NC1=NC=NC2=C1N=CN2[C@@H]1O[C@H](COP(=O)([O-])[O-])[C@@H](O)[C@H]1O

The same reaction in each source database:
- VMH RE3345C: ATP + Coenzyme A + 6,7-dihydro-5-oxo-12-epi-leukotriene B => AMP + Diphosphate + 5-oxo-12(S)-hydroxy-eicosa-8E,10E,14Z-trienoyl-CoA
- VMH RE3345M: Coenzyme A + ATP + 6,7-dihydro-5-oxo-12-epi-leukotriene B => AMP + Diphosphate + 5-oxo-12(S)-hydroxy-eicosa-8E,10E,14Z-trienoyl-CoA
- VMH RE3345R: ATP + Coenzyme A + 6,7-dihydro-5-oxo-12-epi-leukotriene B => AMP + Diphosphate + 5-oxo-12(S)-hydroxy-eicosa-8E,10E,14Z-trienoyl-CoA
- VMH RE3345X: Coenzyme A + ATP + 6,7-dihydro-5-oxo-12-epi-leukotriene B => AMP + Diphosphate + 5-oxo-12(S)-hydroxy-eicosa-8E,10E,14Z-trienoyl-CoA
